Pyrogallol
Mus musculus, Comparative Toxicogenomics Database, MeSH D011748

Pyrogallol results in increased expression of mRNA:
- A2m, Add1, Ak4, Akr1a1, Aldh1a1, Alpl, Ampd2, Anapc1, Ankrd6, Ap1g1, Apoa1, Arf1, Arhgdia, Atp1b1, Bmi1, Bmpr1a, Btg4, C1s1, Calml4, Ca8, Casp9, Ccnd2, Cct3, Cdh11, Cltc, Col1a1, Cox4i1, Cox7c, Csnk2b, Cul3, Cycs, Ddx3x, Dlgap5, Dnal4, Dnase2a, Eef1b2, Eif4e2, Eif4g1, Eno1, Ermap, Esd, Fkbp4, Gart, Gnb1, Hba-a1, Hdgfl2, Hint1, Hnrnpdl, Hprt1, Hsp90aa1, Hspa8, Iqgap1, Isg20, Itfg1, Itm2b, Kcmf1, Kif5b, Kifap3, Klf4, Krt18, Lamp2, Map4, Mapk13, Mbtps1, Mmp23, Mrps25, Msrb1, Nap1l1, Ndufb10, Nubp1, Nup58, Oas1c, Pcna, Pdcd10, Pdia3, Pfdn1, Phb1, Phgdh, Pidd1, Plp2, Plxdc2, Polr1f, Ppil4, Pramel5, Prdx1, Prdx3, Prdx6, Prl7d1, Ptov1, Ptp4a2, Pygl, Raf1, Rb1cc1, Rbbp4, Rbbp9, Reps1, Rnf11, Rnf4, Rogdi, Rpl10a, Rpl12, Rpl23, Rpl26, Rpl31, Rpl5, Rpl8, Rps20, Rpsa, Rras2, Rtn4, Sars1, Scamp2, Scp2, Sdha, Selenow, Senp6, Sfpq, Slbp, Snta1, Snx9, Socs6, Spr, Sptlc1, Ssbp3, Stmn3, Strn4, Sv2a, Syt4, Tdp2, Tgoln1, Timm17b, Tirap, Tnk2, Ubap2, Ubb, Ubc, Ube4b, Uchl1, Ugdh, Usp10, Vdac1, Vim, Zfp35, Zfp91 (PMID 20362636)
- Cyp1a2, Cyp2e1 (PMID 18789925)

Pyrogallol results in decreased expression of mRNA:
- Adarb1, Asns, Bag4, Cdk4, Cdkn1c, Cox6b1, Ctnnal1, Dcbld2, Eef2, Eif1a, Eif4enif1, Fah, Gata4, Hars1, Mif, Nrk, Peli1, Pex14, Phka2, Pkig, Psmc1, Rpl26, Rpl5, Rps12, Slc12a2, St8sia2, Tnnt1, Vps26c, Vps72, Xlr (PMID 20362636)
- Gsta1, Gsta3 (PMID 18789925)

Pyrogallol results in increased activity of protein:
- Cyp1a2, Cyp2e1 (PMID 18789925)

Pyrogallol results in decreased activity of protein:
- Gsr (PMID 18789925)

Interactions in context:
- Silymarin inhibits the reaction [Pyrogallol results in increased expression of A2M mRNA] (PMID 20362636)
- Silymarin inhibits the reaction [Pyrogallol results in increased expression of AK4 mRNA] (PMID 20362636)
- Silymarin inhibits the reaction [Pyrogallol results in increased expression of ALDH1A1 mRNA] (PMID 20362636)
- Silymarin inhibits the reaction [Pyrogallol results in decreased expression of ASNS mRNA] (PMID 20362636)
- Silymarin inhibits the reaction [Pyrogallol results in decreased expression of BAG4 mRNA] (PMID 20362636)
- Silymarin inhibits the reaction [Pyrogallol results in increased expression of CDH11 mRNA] (PMID 20362636)
- Silymarin inhibits the reaction [Pyrogallol results in decreased expression of CDK4 mRNA] (PMID 20362636)
- Silymarin inhibits the reaction [Pyrogallol results in decreased expression of CDKN1C mRNA] (PMID 20362636)
- Resveratrol inhibits the reaction [Pyrogallol results in increased activity of CYP1A2 protein] (PMID 18789925)
- Resveratrol inhibits the reaction [Pyrogallol results in increased expression of CYP1A2 mRNA] (PMID 18789925)
- Resveratrol inhibits the reaction [Pyrogallol results in increased activity of CYP2E1 protein] (PMID 18789925)
- Resveratrol inhibits the reaction [Pyrogallol results in increased expression of CYP2E1 mRNA] (PMID 18789925)
- Silymarin inhibits the reaction [Pyrogallol results in decreased expression of DCBLD2 mRNA] (PMID 20362636)
- Silymarin inhibits the reaction [Pyrogallol results in increased expression of DDX3X mRNA] (PMID 20362636)
- Silymarin inhibits the reaction [Pyrogallol results in decreased expression of EEF2 mRNA] (PMID 20362636)
- Silymarin inhibits the reaction [Pyrogallol results in decreased expression of EIF1A mRNA] (PMID 20362636)
- Silymarin inhibits the reaction [Pyrogallol results in increased expression of EIF4E2 mRNA] (PMID 20362636)
- Silymarin inhibits the reaction [Pyrogallol results in decreased expression of FAH mRNA] (PMID 20362636)
- Silymarin inhibits the reaction [Pyrogallol results in decreased expression of GATA4 mRNA] (PMID 20362636)
- Resveratrol inhibits the reaction [Pyrogallol results in decreased activity of GSR protein] (PMID 18789925)
- Resveratrol inhibits the reaction [Pyrogallol results in decreased expression of GSTA1 mRNA] (PMID 18789925)
- Resveratrol inhibits the reaction [Pyrogallol results in decreased expression of GSTA3 mRNA] (PMID 18789925)
- Silymarin inhibits the reaction [Pyrogallol results in increased expression of HSPA8 mRNA] (PMID 20362636)
- Silymarin inhibits the reaction [Pyrogallol results in increased expression of KIF5B mRNA] (PMID 20362636)
- Silymarin inhibits the reaction [Pyrogallol results in decreased expression of PELI1 mRNA] (PMID 20362636)
- Silymarin inhibits the reaction [Pyrogallol results in increased expression of PHGDH mRNA] (PMID 20362636)
- Silymarin inhibits the reaction [Pyrogallol results in decreased expression of PKIG mRNA] (PMID 20362636)
- Silymarin inhibits the reaction [Pyrogallol results in decreased expression of PSMC1 mRNA] (PMID 20362636)
- Silymarin inhibits the reaction [Pyrogallol results in increased expression of PTOV1 mRNA] (PMID 20362636)
- Silymarin inhibits the reaction [Pyrogallol results in increased expression of RNF11 mRNA] (PMID 20362636)
- Silymarin inhibits the reaction [Pyrogallol results in increased expression of ROGDI mRNA] (PMID 20362636)
- Silymarin inhibits the reaction [Pyrogallol results in increased expression of RPL31 mRNA] (PMID 20362636)
- Silymarin inhibits the reaction [Pyrogallol results in increased expression of SCP2 mRNA] (PMID 20362636)
- Silymarin inhibits the reaction [Pyrogallol results in increased expression of SPTLC1 mRNA] (PMID 20362636)
- Silymarin inhibits the reaction [Pyrogallol results in decreased expression of ST8SIA2 mRNA] (PMID 20362636)
- Silymarin inhibits the reaction [Pyrogallol results in increased expression of SV2A mRNA] (PMID 20362636)
- Silymarin inhibits the reaction [Pyrogallol results in decreased expression of TNNT1 mRNA] (PMID 20362636)
- Silymarin inhibits the reaction [Pyrogallol results in increased expression of VIM mRNA] (PMID 20362636)
- Silymarin inhibits the reaction [Pyrogallol results in decreased expression of VPS26C mRNA] (PMID 20362636)
- Silymarin inhibits the reaction [Pyrogallol results in decreased expression of VPS72 mRNA] (PMID 20362636)

Effects on cell and tissue processes:
- Pyrogallol results in increased cell population proliferation, in Lymph Nodes (PMID 24172597)
